Chondroitin 6-sulfate
KEGG compound C00635
Also called: Chondroitin sulfate C; Chondroitin 6'-sulfate

## Properties
  Formula: (C14H21NO14S)n

## Reactions
  3'-Phosphoadenylyl sulfate + Chondroitin <=> Adenosine 3',5'-bisphosphate + Chondroitin 6-sulfate (R02181, EC 2.8.2.17)
  Chondroitin 6-sulfate <=> n 4-Deoxy-beta-D-gluc-4-enuronosyl-(1,3)-N-acetyl-D-galactosamine 6-sulfate (R10872, EC 4.2.2.20, 4.2.2.21)

## Networks
  Glycosaminoglycan biosynthesis (nt06029)

## Cross-references
  CAS: 25322-46-7
  PubChem: 3908
  NIKKAJI: J399.176H
